Curated chemical-gene interactions, Comparative Toxicogenomics Database
Organism: Homo sapiens

The compound results in increased expression of protein:
- CRP, IL6 (PMID 18629312)

The compound results in increased expression of protein modified form:
- SELP, TNFRSF1B (PMID 18629312)

The compound results in decreased activity of protein:
- CYP2E1 (PMID 15036350)

The compound results in increased secretion of protein:
- ENO2 (PMID 34533065)

The compound results in decreased susceptibility to protein:
- IL18 (PMID 18215737)

The compound affects the expression of:
- PLA2G7 (PMID 21356620)

The compound results in decreased expression of protein:
- SOD1 (PMID 18629312)

Interactions in context:
- the compound inhibits the reaction [IL18 protein results in decreased phosphorylation of AKT1 protein] (PMID 18215737)
- BCL2A1 protein inhibits the reaction [NFKBIA protein inhibits the reaction [[HMOX1 protein results in increased chemical synthesis of the compound] which results in decreased susceptibility to TNF protein]] (PMID 11880364)
- MAPK14 protein affects the reaction [BCL2A1 protein inhibits the reaction [NFKBIA protein inhibits the reaction [[HMOX1 protein results in increased chemical synthesis of the compound] which results in decreased susceptibility to TNF protein]]] (PMID 11880364)
- BIRC3 protein inhibits the reaction [NFKBIA protein inhibits the reaction [[HMOX1 protein results in increased chemical synthesis of the compound] which results in decreased susceptibility to TNF protein]] (PMID 11880364)
- MAPK14 protein affects the reaction [BIRC3 protein inhibits the reaction [NFKBIA protein inhibits the reaction [[HMOX1 protein results in increased chemical synthesis of the compound] which results in decreased susceptibility to TNF protein]]] (PMID 11880364)
- [Air Pollutants results in increased abundance of [Particulate Matter co-treated with Carbon co-treated with Sulfur Dioxide co-treated with Nitrogen Oxides co-treated with the compound]] which results in increased expression of CASP3 mRNA (PMID 31268311)
- [Air Pollutants results in increased abundance of [Particulate Matter co-treated with Carbon co-treated with Sulfur Dioxide co-treated with Nitrogen Oxides co-treated with the compound]] which results in increased expression of CASP8 mRNA (PMID 31268311)
- [Air Pollutants results in increased abundance of [Particulate Matter co-treated with Carbon co-treated with Sulfur Dioxide co-treated with Nitrogen Oxides co-treated with the compound]] which results in increased expression of CASP9 mRNA (PMID 31268311)
- [[Vehicle Emissions results in increased abundance of Air Pollutants] which results in increased abundance of the compound] which results in decreased expression of EZR protein (PMID 37141245)
- FGB gene SNP affects the reaction [the compound results in increased expression of IL6 protein] (PMID 19750100)
- [Air Pollutants results in increased abundance of the compound] which affects the methylation of FOXP3 gene (PMID 33603036)
- [Air Pollutants results in increased abundance of the compound] which results in increased methylation of FOXP3 promoter (PMID 29317916)
- HMOX1 protein results in increased chemical synthesis of the compound (PMID 29165873)
- [HMOX1 protein results in increased chemical synthesis of the compound] which results in decreased susceptibility to TNF protein (PMID 11880364)
- [RELA protein co-treated with REL protein] inhibits the reaction [NFKBIA protein inhibits the reaction [[HMOX1 protein results in increased chemical synthesis of the compound] which results in decreased susceptibility to TNF protein]] (PMID 11880364)
- RELA protein inhibits the reaction [NFKBIA protein inhibits the reaction [[HMOX1 protein results in increased chemical synthesis of the compound] which results in decreased susceptibility to TNF protein]] (PMID 11880364)
- the compound inhibits the reaction [TNF protein results in increased expression of ICAM1 protein] (PMID 19608869)
- [Air Pollutants results in increased abundance of the compound] which affects the methylation of IFNG gene (PMID 33603036)
- [Air Pollutants results in increased abundance of the compound] which results in increased methylation of IFNG gene (PMID 35287715)
- [Air Pollutants results in increased abundance of the compound] which affects the methylation of IGF2BP1 gene (PMID 35999615)
- [Air Pollutants results in increased abundance of the compound] which affects the methylation of IL10 gene (PMID 33603036)
- [Air Pollutants results in increased abundance of the compound] which results in increased methylation of IL10 gene (PMID 35287715)
- the compound inhibits the reaction [IL18 protein results in increased expression of PTEN protein] (PMID 18215737)
- [Air Pollutants results in increased abundance of the compound] which affects the methylation of IL4 gene (PMID 33603036)
- [Air Pollutants results in increased abundance of the compound] which results in increased methylation of IL4 gene (PMID 35287715)
- [Air Pollutants results in increased abundance of [Particulate Matter co-treated with Carbon co-treated with Sulfur Dioxide co-treated with Nitrogen Oxides co-treated with the compound]] which results in increased secretion of IL6 protein (PMID 31268311)
- the compound inhibits the reaction [TNF protein results in increased expression of IL6 protein] (PMID 19608869)
- IL6 gene SNP affects the reaction [the compound results in increased expression of IL6 protein] (PMID 19750100, 19750100)
- MBP polymorphism affects the susceptibility to the compound (PMID 36481359)
- [Air Pollutants results in increased abundance of [Particulate Matter co-treated with Carbon co-treated with Sulfur Dioxide co-treated with Nitrogen Oxides co-treated with the compound]] which results in increased expression of MIR1224 mRNA (PMID 31268311)
- [Air Pollutants results in increased abundance of [Particulate Matter co-treated with Carbon co-treated with Sulfur Dioxide co-treated with Nitrogen Oxides co-treated with the compound]] which results in increased expression of MIR186 mRNA (PMID 31268311)
- [Air Pollutants results in increased abundance of [Particulate Matter co-treated with Carbon co-treated with Sulfur Dioxide co-treated with Nitrogen Oxides co-treated with the compound]] which results in increased expression of MIR197 mRNA (PMID 31268311)
- [Air Pollutants results in increased abundance of [Particulate Matter co-treated with Carbon co-treated with Sulfur Dioxide co-treated with Nitrogen Oxides co-treated with the compound]] which results in increased expression of MIR21 mRNA (PMID 31268311)
- [Air Pollutants results in increased abundance of [Particulate Matter co-treated with Carbon co-treated with Sulfur Dioxide co-treated with Nitrogen Oxides co-treated with the compound]] which results in increased expression of MIR2861 mRNA (PMID 31268311)
- [Air Pollutants results in increased abundance of [Particulate Matter co-treated with Carbon co-treated with Sulfur Dioxide co-treated with Nitrogen Oxides co-treated with the compound]] which results in increased expression of MIR342 mRNA (PMID 31268311)
- [Air Pollutants results in increased abundance of [Particulate Matter co-treated with Carbon co-treated with Sulfur Dioxide co-treated with Nitrogen Oxides co-treated with the compound]] which results in increased expression of MIR3654 mRNA (PMID 31268311)
- [Air Pollutants results in increased abundance of [Particulate Matter co-treated with Carbon co-treated with Sulfur Dioxide co-treated with Nitrogen Oxides co-treated with the compound]] which results in increased expression of MIR374B mRNA (PMID 31268311)
- [Air Pollutants results in increased abundance of [Particulate Matter co-treated with Carbon co-treated with Sulfur Dioxide co-treated with Nitrogen Oxides co-treated with the compound]] which results in increased expression of MIR615 mRNA (PMID 31268311)
- [Air Pollutants results in increased abundance of [Particulate Matter co-treated with Carbon co-treated with Sulfur Dioxide co-treated with Nitrogen Oxides co-treated with the compound]] which results in increased expression of MIR6722 mRNA (PMID 31268311)
- [Air Pollutants results in increased abundance of [Particulate Matter co-treated with Carbon co-treated with Sulfur Dioxide co-treated with Nitrogen Oxides co-treated with the compound]] which results in increased expression of MIR93 mRNA (PMID 31268311)
- [Air Pollutants results in increased abundance of [Particulate Matter co-treated with Carbon co-treated with Sulfur Dioxide co-treated with Nitrogen Oxides co-treated with the compound]] which results in increased expression of MIRLET7E mRNA (PMID 31268311)
- [Air Pollutants results in increased abundance of [Particulate Matter co-treated with Carbon co-treated with Sulfur Dioxide co-treated with Nitrogen Oxides co-treated with the compound]] which results in increased expression of MIRLET7I mRNA (PMID 31268311)
- the compound inhibits the reaction [Oxygen deficiency results in increased expression of NDRG1 mRNA] (PMID 11006124)
- the compound inhibits the reaction [Oxygen deficiency results in increased expression of NDRG1 protein] (PMID 11006124)
- [[Vehicle Emissions results in increased abundance of Air Pollutants] which results in increased abundance of the compound] which results in increased expression of SFTPD protein (PMID 37141245)
- [Air Pollutants results in increased abundance of [Particulate Matter co-treated with Carbon co-treated with Sulfur Dioxide co-treated with Nitrogen Oxides co-treated with the compound]] which results in increased secretion of TNF protein (PMID 31268311)
- the compound inhibits the reaction [TNF protein results in increased expression of VCAM1 protein] (PMID 19608869)

Effects on cell and tissue processes:
- the compound inhibits the reaction [Rotenone results in increased apoptotic process], in Neurons, Cell Line, Tumor (PMID 23593279)
- the compound inhibits the reaction [HMOX1 protein affects the reaction [Ammonium Chloride inhibits the reaction [[TNF protein co-treated with Cycloheximide] results in decreased cell growth]]], in Human Umbilical Vein Endothelial Cells (PMID 27867098)
- the compound inhibits the reaction [[TNF protein co-treated with Cycloheximide] results in decreased cell growth], in Human Umbilical Vein Endothelial Cells (PMID 27867098)
- [[[Vehicle Emissions results in increased abundance of Air Pollutants] which results in increased abundance of the compound] which results in increased cellular response to oxidative stress] which results in increased abundance of 8-epi-prostaglandin F2alpha, in Lung (PMID 37141245)
- [Air Pollutants results in increased abundance of the compound] which results in decreased cognition, in Brain (PMID 33882496)
- the compound affects cytokine production involved in immune response, in Serum (PMID 32000783)
- the compound results in increased inflammatory response, in Plasma (PMID 23717615)
- the compound results in decreased leukocyte homeostasis, in Leukocytes (PMID 30826618)
- [[[Vehicle Emissions results in increased abundance of Air Pollutants] which results in increased abundance of the compound] which results in increased membrane lipid catabolic process] which results in increased abundance of 8-epi-prostaglandin F2alpha, in Urine (PMID 34417545)
- the compound inhibits the reaction [NADP results in increased oxidative demethylation], in Liver, Microsomes (PMID 8498088)
- the compound inhibits the reaction [[NADP results in increased oxidative demethylation] which results in decreased methylation of tangeretin], in Liver, Microsomes (PMID 8498088)
- the compound inhibits the reaction [[NADP results in increased oxidative demethylation] which results in increased chemical synthesis of Formaldehyde], in Liver, Microsomes (PMID 8498088)
- the compound affects the reaction [Hemin inhibits the reaction [lead acetate results in increased positive regulation of apoptotic process]], in Cell Line (PMID 29797346)
- the compound affects the reaction [Hemin inhibits the reaction [lead acetate results in increased positive regulation of cellular response to oxidative stress]], in Cell Line (PMID 29797346)
- [FGB gene SNP results in increased susceptibility to the compound] which results in increased positive regulation of interleukin-6 production, in Plasma (PMID 19750100)
- [IL6 gene SNP results in increased susceptibility to the compound] which results in increased positive regulation of interleukin-6 production, in Plasma (PMID 19750100)
- [Air Pollutants results in increased abundance of the compound] which affects regulation of blood pressure, in Blood Vessels (PMID 28732501)
- [Air Pollutants results in increased abundance of the compound] which affects regulation of blood pressure, in Cardiovascular System, Blood (PMID 33603036)
- [Air Pollutants results in increased abundance of the compound] which affects regulation of heart rate, in Heart, Autonomic Nervous System (PMID 28129768)
- [Air Pollutants results in increased abundance of the compound] which affects regulation of T-helper 17 cell differentiation, in Th17 Cells (PMID 35287715)
- the compound results in decreased respiratory system process, in Lung (PMID 31861594, 32000783)
- [Air Pollutants results in increased abundance of the compound] which results in decreased response to bronchodilator, in Lung (PMID 26187234)
- [Air Pollutants results in increased abundance of the compound] which affects T cell homeostasis, in Th1 Cells, Th2 Cells, Th17 Cells (PMID 33603036)
- the compound results in decreased xenobiotic catabolic process, in Liver, Microsomes (PMID 7908050)
- the compound results in decreased xenobiotic catabolic process, in Bone Marrow, Cells, Cultured (PMID 8620577)
- [the compound results in decreased xenobiotic catabolic process] which results in decreased hydroxylation of Paclitaxel, in Liver, Microsomes (PMID 7908050)
- [[the compound results in decreased xenobiotic catabolic process] which results in decreased hydroxylation of Paclitaxel] which results in decreased chemical synthesis of 6-hydroxytaxol, in Liver, Microsomes (PMID 7908050)
- [the compound results in decreased xenobiotic catabolic process] which results in decreased metabolism of benz(a)anthracene, in Bone Marrow, Cells, Cultured (PMID 8620577)
- [[the compound results in decreased xenobiotic catabolic process] which results in decreased metabolism of benz(a)anthracene] which results in decreased chemical synthesis of benzanthracene-10,11-dihydrodiol, in Bone Marrow, Cells, Cultured (PMID 8620577)
- [[the compound results in decreased xenobiotic catabolic process] which results in decreased metabolism of benz(a)anthracene] which results in decreased chemical synthesis of benzanthracene-5,6-dihydrodiol, in Bone Marrow, Cells, Cultured (PMID 8620577)
- [[the compound results in decreased xenobiotic catabolic process] which results in decreased metabolism of benz(a)anthracene] which results in decreased chemical synthesis of benzanthracene-8,9-dihydrodiol, in Bone Marrow, Cells, Cultured (PMID 8620577)

Compound: Carbon Monoxide (MeSH D002248)
